MNXR111662: R08083

Reaction: neral (MNXM1368414) + H(+) (MNXM1) + NADPH (MNXM738702) = NADP(+) (MNXM5) + nerol (MNXM740317)
Mass and charge balanced.
Compounds:
- neral (MNXM1368414; chebi:29020), C10H16O, charge 0, SMILES CC(C)=CCC/C(C)=C\C=O
- H(+) (MNXM1; mnx:PROTON), H, charge 1, SMILES [H+]
- NADPH (MNXM738702; chebi:57783), C21H26N7O17P3, charge -4, SMILES NC(=O)C1=CN([C@@H]2O[C@H](COP(=O)([O-])OP(=O)([O-])OC[C@H]3O[C@@H](N4C=NC5=C4N=CN=C5N)[C@H](OP(=O)([O-])[O-])[C@@H]3O)[C@@H](O)[C@H]2O)C=CC1
- NADP(+) (MNXM5; chebi:58349), C21H25N7O17P3, charge -3, SMILES NC(=O)C1=CC=C[N+]([C@@H]2O[C@H](COP(=O)([O-])OP(=O)([O-])OC[C@H]3O[C@@H](N4C=NC5=C4N=CN=C5N)[C@H](OP(=O)([O-])[O-])[C@@H]3O)[C@@H](O)[C@H]2O)=C1
- nerol (MNXM740317; chebi:29452), C10H18O, charge 0, SMILES CC(C)=CCC/C(C)=C\CO
EC numbers: 1.1.1; 1.1.1.183 (geraniol dehydrogenase (NADP(+))); 1.1.1.324 (8-hydroxygeraniol dehydrogenase)

The same reaction in each source database:
- KEGG R08083: Nerol + NADP+ <=> cis-Citral + NADPH + H+
- SABIO-RK 12960: NADP+ + Nerol = H+ + NADPH + cis-Citral
- ModelSEED rxn07872 (R08083): NADP + Nerol = NADPH + H+ + Neral
